UMP biosynthesis via de novo pathway in Streptococcus pneumoniae serotype 2 (strain D39 / NCTC 7466)

Class: Pyrimidine metabolism

Sub-pathway: (S)-dihydroorotate from bicarbonate
Step 1 of 3: Carbamoyl phosphate synthase large chain, gene carB (SPD_1131), UniProt Q04K48, EC 6.3.4.16, 6.3.5.5
  hydrogencarbonate + L-glutamine + 2 ATP + H2O = carbamoyl phosphate + L-glutamate + 2 ADP + phosphate + 2 H(+) [RHEA:18633]
  hydrogencarbonate + NH4(+) + 2 ATP = carbamoyl phosphate + 2 ADP + phosphate + 2 H(+) [RHEA:18029]
  Cofactors: Mg(2+), Mn(2+)
  Evidence for the pathway: by sequence model
Step 2 of 3: Aspartate carbamoyltransferase catalytic subunit, gene pyrB (SPD_1133), UniProt Q04K46, EC 2.1.3.2
  carbamoyl phosphate + L-aspartate = N-carbamoyl-L-aspartate + phosphate + H(+) [RHEA:20013]
  Function: Catalyzes the condensation of carbamoyl phosphate and aspartate to form carbamoyl aspartate and inorganic phosphate, the committed step in the de novo pyrimidine nucleotide biosynthesis pathway.
  Evidence for the pathway: by sequence model

Sub-pathway: UMP from orotate
Step 1 of 2: Orotate phosphoribosyltransferase, gene pyrE (SPD_0609), UniProt Q04LJ2, EC 2.4.2.10
  orotidine 5'-phosphate + diphosphate = orotate + 5-phospho-alpha-D-ribose 1-diphosphate [RHEA:10380]
  Cofactors: Mg(2+)
  Evidence for the pathway: by sequence model
Step 2 of 2: Orotidine 5'-phosphate decarboxylase, gene pyrF (SPD_0608), UniProt Q04LJ3, EC 4.1.1.23
  orotidine 5'-phosphate + H(+) = UMP + CO2 [RHEA:11596]
  Function: Catalyzes the decarboxylation of orotidine 5'-monophosphate (OMP) to uridine 5'-monophosphate (UMP).
  Evidence for the pathway: by sequence model
